Relations of Homo sapiens GSTO1 in HumanCyc, through Pathway Commons
These relations were computed from reaction records, so a cited paper may support only one of the underlying steps.

GSTO1 catalyses a step that follows the step catalysed by ESD [PMID 4436331, 10783391]; ETHE1 [PMID 10783391, 19136963, 23144459]; GSR [PMID 923580, 947404, 1569062, 4448168, 8182750, 8203914 and 23 more]; GSS [PMID 7646467, 8182750, 8203914, 8331657, 8431482, 9551553 and 20 more]; HAGH [PMID 10783391]; N6AMT1 [PMID 10783391, 12928150, 15929903, 16930657, 21193388, 23665909]; TRMT112 [PMID 10783391, 21193388]; TST [PMID 10783391, 25225291].
GSTO1 catalyses a step that precedes the step catalysed by CLCN6 [PMID 10783391]; DBH [PMID 567644, 10783391, 14416204]; GSR [PMID 923580, 947404, 4448168, 10783391, 11511179, 14086726 and 2 more]; PAM [PMID 10783391]; SLC4A10 [PMID 10783391]; SLC4A8 [PMID 10783391, 11133997].
GSTO1 controls consumption of 1-chloro-2,4-dinitrobenzene [PMID 8182750, 8203914, 8331657, 8431482, 9551553, 9839448 and 15 more].
GSTO1 controls production of S-(2,4-dinitrophenyl)glutathione(1-) [PMID 8182750, 8203914, 8331657, 8431482, 9551553, 9839448 and 15 more]; chloride [PMID 10783391].